Participants:
- ganglioside GM1 (d18:1(4E)/18:0) [ganglioside GM1(1−)]: CHEBI:73110; formula C73H130N3O31, charge -1; SMILES CCCCCCCCCCCCC/C=C/[C@@H](O)[C@H](CO[C@@H]1O[C@H](CO)[C@@H](O[C@@H]2O[C@H](CO)[C@H](O[C@@H]3O[C@H](CO)[C@H](O)[C@H](O[C@@H]4O[C@H](CO)[C@H](O)[C@H](O)[C@H]4O)[C@H]3NC(C)=O)[C@H](O[C@]3(C(=O)[O-])C[C@H](O)[C@@H](NC(C)=O)[C@H]([C@H](O)[C@H](O)CO)O3)[C@H]2O)[C@H](O)[C@H]1O)NC(=O)CCCCCCCCCCCCCCCCC
- H2O [water]: CHEBI:15377; formula H2O, charge 0; SMILES O
- ganglioside GM2 (d18:1(4E)/18:0) [ganglioside GM2 (18:0) (1−)]: CHEBI:78485; formula C67H120N3O26, charge -1; SMILES CCCCCCCCCCCCC/C=C/[C@@H](O)[C@H](CO[C@@H]1O[C@H](CO)[C@@H](O[C@@H]2O[C@H](CO)[C@H](O[C@@H]3O[C@H](CO)[C@H](O)[C@H](O)[C@H]3NC(C)=O)[C@H](O[C@]3(C(=O)[O-])C[C@H](O)[C@@H](NC(C)=O)[C@H]([C@H](O)[C@H](O)CO)O3)[C@H]2O)[C@H](O)[C@H]1O)NC(=O)CCCCCCCCCCCCCCCCC
- D-galactose [D-galactopyranose]: CHEBI:4139; formula C6H12O6, charge 0; SMILES OC[C@H]1OC(O)[C@H](O)[C@@H](O)[C@H]1O
Reaction SMILES (left to right): [H][C@@]1([C@H](O)[C@H](O)CO)O[C@@](O[C@@H]2[C@@H](O)[C@H](O[C@H]3[C@H](O)[C@@H](O)[C@H](OC[C@H](NC(=O)CCCCCCCCCCCCCCCCC)[C@H](O)/C=C/CCCCCCCCCCCCC)O[C@@H]3CO)O[C@H](CO)[C@@H]2O[C@@H]2O[C@H](CO)[C@H](O)[C@H](O[C@@H]3O[C@H](CO)[C@H](O)[C@H](O)[C@H]3O)[C@H]2NC(C)=O)(C(=O)[O-])C[C@H](O)[C@H]1NC(C)=O.[H]O[H]>>[H][C@@]1([C@H](O)[C@H](O)CO)O[C@@](O[C@@H]2[C@@H](O)[C@H](O[C@H]3[C@H](O)[C@@H](O)[C@H](OC[C@H](NC(=O)CCCCCCCCCCCCCCCCC)[C@H](O)/C=C/CCCCCCCCCCCCC)O[C@@H]3CO)O[C@H](CO)[C@@H]2O[C@@H]2O[C@H](CO)[C@H](O)[C@H](O)[C@H]2NC(C)=O)(C(=O)[O-])C[C@H](O)[C@H]1NC(C)=O.OC[C@H]1OC(O)[C@H](O)[C@@H](O)[C@H]1O
Status: approved, chemically balanced.

Literature: PMID:804170, PMID:4784465

These participants make up RHEA:48044: ganglioside GM1 (d18:1(4E)/18:0) + H2O = ganglioside GM2 (d18:1(4E)/18:0) + D-galactose
